heme oxygenase 2
KEGG ortholog K21418
Symbol: HMOX2
EC: 1.14.14.18

## Reactions catalysed
- Heme + 3 [Reduced NADPH---hemoprotein reductase] + 3 Oxygen <=> Biliverdin + CO + Fe2+ + 3 [Oxidized NADPH---hemoprotein reductase] + 3 H2O (R00311)

## Pathways
- Porphyrin metabolism (map00860)
- Metabolic pathways (map01100)
- Biosynthesis of secondary metabolites (map01110)
- Mineral absorption (map04978)

## Functional classification
- Enzymes > 1. Oxidoreductases > 1.14  Acting on paired donors, with incorporation or reduction of molecular oxygen > 1.14.14  With reduced flavin or flavoprotein as one donor, and incorporation of one atom of oxygen into the other donor > 1.14.14.18  heme oxygenase (biliverdin-producing)

## Genes in model organisms
- Homo sapiens (human): HMOX2
- Mus musculus (house mouse): Hmox2
- Drosophila melanogaster (fruit fly): Ho
- Rattus norvegicus (rat): Hmox2
- Danio rerio (zebrafish): hmox2a, hmox2b

## Cross-references
- COG: COG5398
- GO: 0004392

## References
- Ishikawa K et al. Heme oxygenase-2. Properties of the heme complex of the purified tryptic fragment of recombinant human heme oxygenase-2. J Biol Chem 270:6345-50 (1995) PMID:7890772
